SNRPB2 (Homo sapiens): relations recorded in Comparative Toxicogenomics Database
Gene-to-gene relations here were derived automatically, often by joining two papers through a shared chemical. They need not mean that one gene acts on the other.

SNRPB2 has its expression controlled by INS [PMID 28628672].
SNRPB2 has its state changed by AQP7 [PMID 11972053, 32406909]; AQP9 [PMID 11972053, 19341753, 32406909]; AS3MT [PMID 28537708, 32406909]; CTSL [PMID 23968587, 32406909]; GSTO1 [PMID 16930657, 32406909]; PNP [PMID 12928150, 19248796, 32406909]; SLCO1B1 [PMID 16479312, 32406909].
SNRPB2 is affected by 2,2',4,4'-Tetrabromodiphenyl ether [PMID 31675489]; 2,4,6-tribromophenol [PMID 31675489]; 2,4-dibromophenyl 2,4,6-tribromophenyl ether [PMID 31675489]; 3,3',5,5'-tetrabromobisphenol A [PMID 31675489]; 3-isobutyl-1-methyl-7H-xanthine [PMID 28628672]; CGP 52608 [PMID 28238834]; Copper [PMID 24690739]; Gold [PMID 25523186]; aflatoxin B1 [PMID 27153756]; all-trans-retinoic acid [PMID 33167477]; arsenite(3-) [PMID 32406909]; benzo[a]pyrene [PMID 27901495, 33278487]; bisphenol A [PMID 31675489]; bisphenol F [PMID 28628672, 34186270]; cadmium atom [PMID 35301059]; carmustine [PMID 15980968]; decabromodiphenyl ether [PMID 31675489]; dexamethasone [PMID 28628672]; disulfiram [PMID 24690739]; diuron [PMID 35967413]; hydralazine [PMID 17183730]; indometacin [PMID 28628672]; ivermectin [PMID 32959892]; methylmercury chloride [PMID 28001369]; nickel sulfate [PMID 22714537].
SNRPB2 is affected by ozone [PMID 35430440]; pinosylvin [PMID 23333577]; ribonucleotide; sodium arsenite [PMID 22714537]; temozolomide [PMID 31758290]; valproic acid [PMID 17183730].
SNRPB2 is in a complex with G3BP1; RORA.